Pathway figure: Biologic actions of isoprenoids
Paper: Effects of Statins on 3-Hydroxy-3-Methylglutaryl Coenzyme A Reductase Inhibition Beyond Low-Density Lipoprotein Cholesterol. James K. Liao. Am J Cardiol. ;96(5A):24F-33F. PMC2684977, Figure 2
Candidate Homo sapiens genes, from OCR of the figure and alias matching: BMP2, RHOA, RAC1

Caption: Biologic actions of isoprenoids. Cholesterol biosynthesis pathway shows effects of inhibition of 3-hydroxy-3-methylglutaryl coenzyme A (HMG-CoA) reductase by statins. Decrease in isoprenylation of signaling molecules, such as Ras, Rho, and Rac, leads to modulation of various signaling pathways. BMP-2 = bone morphogenetic protein–2; CoA = coenzyme A; eNOS = endothelial nitric oxide synthase; ET-1 = endothelin-1; HMG-CoA = 3-hydroxy-3-methylglutaryl–CoA reductase inhibitor; PAI-1 = plasminogen activator inhibitor–1; PP = pyrophosphate; t-PA = tissue-type plasminogen activator. (Reprinted with permission from Annu Rev Pharmacol Toxicol.)
